Pathway figure: The mechanism of CIRT boosts anti-tumour immune responses in melanoma-bearing mice
Paper: Carbon ion radiotherapy boosts anti-tumour immune responses by inhibiting myeloid-derived suppressor cells in melanoma-bearing mice. Heng Zhou, et al. Cell Death Discov. 2021;7:332. PMC8566527, F6
Possible Homo sapiens genes, matched automatically to the figure's text: JAK2, STAT3, ARG1
Possible Mus musculus genes, matched automatically to the figure's text: Jak2, Stat3, Arg1

Caption: Carbon ion radiotherapy enhances anti-tumour immune responses by inhibiting myeloid-derived suppressor cells through a JAK2/STAT3-dependent signalling pathway.
